Schematic model outlining the role of PGRP-SA/Toll/Dif in the retention of the gut bacteriome
Bacterial recognition by PGRP-SA and downstream signalling by Toll/DIF sustain commensal gut bacteria in Drosophila. Shivohum Bahuguna, et al. PLoS Genet. 2022 Jan;18(1):e1009992. PMC8782595, F11

PGRP-SA recognises components of the intestinal bacteriome and activates the Toll pathway in enterocytes. This increases 4E-BP transcription/4E-BP protein phosphorylation in enterocytes. 4EBP is important for maintaining normal density of commensal bacteria. We hypothesise that Bmm-mediated lipid catabolism is regulated by 4E-BP and released triglycerides act as fuel for the maintenance of commensal bacteria.

Text mining of the figure suggests these Drosophila melanogaster genes: PGRP-SA, Dif, bmm, SA1, sa
